WNT signaling (part 1 of 2)
Signalling map from SPIKE. Organism: Homo sapiens.
Wnt proteins are secreted lipid-modified glycoproteins that are required for basic developmental processes, such as cell-fate specification, progenitor-cell proliferation and the control of asymmetric cell division, in many different species and organs. There are at least three different Wnt pathways: the canonical pathway, (right), the Wnt/Ca2+ pathway (up-left) and the planar cell polarity (PCP) pathway (down-left). In the canonical Wnt pathway, the major effect of Wnt ligand binding to the receptors of the Frizzled and lipoprotein receptor-related protein (Lrp) families is the stabilization of cytoplasmic beta-catenin through inhibition of the beta-catenin degradation complex. Beta-catenin is then enters to the nucleus, activating Wnt-regulated genes (e.g., MYC) through its interaction with TCF (T-cell factor) family transcription factors and concomitant recruitment of coactivators. WNT/Ca2+ signaling is mediated through G proteins and phospholipases and leads to transient increases in cytoplasmic free calcium that subsequently activate the kinase PKC (protein kinase C) and CAMKII (calcium calmodulin mediated kinase II) and the phosphatase calcineurin. The WNT/Ca2+ pathway regulate the ventral cell fates, inhibit the dorsal axis formation, and mediate tissue separation and cell movements during gastrulation. Planar cell polarity (PCP) signaling leads to the activation of the small GTPases RHOA (RAS homologue gene-family member A) and RAC1, which activate the stress kinase JNK (Jun N-terminal kinase) and ROCK1 (RHO-associated coiled-coil-containing protein kinase 1) leading to the remodeling of the cytoskeleton and changes in cell adhesion and motility. The PCP pathway is crucial during major developmental processes like the convergent extension, neural tube closure, eyelid closure, hair bundle orientation in inner ear sensory cells, and hair follicle orientation in the skin.

WNTs-Frizzled activated complex activates (+) GNA13 [PMID 21314612]
WNTs-Frizzled activated complex activates (+) GNA12 [PMID 21314612]
WNTs-Frizzled activated complex activates (+) GNA15 [PMID 21314612]
WNTs-Frizzled activated complex activates (+) GNA11 [PMID 21314612]
WNTs-Frizzled activated complex activates (+) GNA14 [PMID 21314612]
WNTs-Frizzled activated complex activates (+) GNAQ [PMID 21314612]
WNTs-Frizzled activated complex activates (+) GNAT1 [PMID 21314612]
WNTs-Frizzled activated complex activates (+) GNAI2 [PMID 21314612]
WNTs-Frizzled activated complex activates (+) GNAI3 [PMID 21314612]
WNTs-Frizzled activated complex activates (+) GNAI1 [PMID 21314612]
WNTs-Frizzled activated complex activates (+) GNAT3 [PMID 21314612]
WNTs-Frizzled activated complex activates (+) GNAT2 [PMID 21314612]
WNTs-Frizzled activated complex activates (+) GNAO1 [PMID 21314612]
WNTs-Frizzled activated complex activates (+) GNAZ [PMID 21314612]
WNTs-Frizzled activated complex activates (+) GNAL [PMID 21314612]
WNTs-Frizzled activated complex activates (+) GNAS [PMID 21314612]
WNTs-Frizzled activated complex activates (+) GNGT2 [PMID 21314612]
WNTs-Frizzled activated complex activates (+) GNGT1 [PMID 21314612]
WNTs-Frizzled activated complex activates (+) GNG13 [PMID 21314612]
WNTs-Frizzled activated complex activates (+) GNG12 [PMID 21314612]
WNTs-Frizzled activated complex activates (+) GNG5 [PMID 21314612]
WNTs-Frizzled activated complex activates (+) GNG8 [PMID 21314612]
WNTs-Frizzled activated complex activates (+) GNG7 [PMID 21314612]
WNTs-Frizzled activated complex activates (+) GNG4 [PMID 21314612]
WNTs-Frizzled activated complex activates (+) GNG3 [PMID 21314612]
WNTs-Frizzled activated complex activates (+) GNG11 [PMID 21314612]
WNTs-Frizzled activated complex activates (+) GNG2 [PMID 21314612]
WNTs-Frizzled activated complex activates (+) GNG10 [PMID 21314612]
WNTs-Frizzled activated complex activates (+) GNB4 [PMID 21314612]
WNTs-Frizzled activated complex activates (+) GNB3 [PMID 21314612]
WNTs-Frizzled activated complex activates (+) GNB1 [PMID 21314612]
WNTs-Frizzled activated complex activates (+) GNB2 by physical interaction [PMID 19561403]
WNTs-Frizzled activated complex activates (+) GNB2 [PMID 21314612]
GNA13 activates (+) PLCB4 by physical interaction [PMID 21693623]
GNA13 activates (+) PLCB3 by physical interaction [PMID 21693623]
GNA13 activates (+) PLCB2 by physical interaction [PMID 21693623]
GNA13 activates (+) PLCB1 by physical interaction [PMID 21693623]
GNA13 activates (+) PLCH2 by physical interaction [PMID 21693623]
GNA13 activates (+) PLCZ1 by physical interaction [PMID 21693623]
GNA13 activates (+) PLCH1 by physical interaction [PMID 21693623]
GNA13 activates (+) PLCE1 by physical interaction [PMID 21693623]
GNA13 activates (+) PLCG2 by physical interaction [PMID 21693623]
GNA13 activates (+) PLCG1 by physical interaction [PMID 21693623]
GNA13 activates (+) PLCD1 by physical interaction [PMID 21693623]
GNA13 activates (+) DVL1 by physical interaction [PMID 21331223]
GNA13 activates (+) DVL2 by physical interaction [PMID 21331223]
GNA13 activates (+) DVL3 by physical interaction [PMID 21331223]
GNA12 activates (+) PLCB4 by physical interaction [PMID 21693623]
GNA12 activates (+) PLCB3 by physical interaction [PMID 21693623]
GNA12 activates (+) PLCB2 by physical interaction [PMID 21693623]
GNA12 activates (+) PLCB1 by physical interaction [PMID 21693623]
GNA12 activates (+) PLCH2 by physical interaction [PMID 21693623]
GNA12 activates (+) PLCZ1 by physical interaction [PMID 21693623]
GNA12 activates (+) PLCH1 by physical interaction [PMID 21693623]
GNA12 activates (+) PLCE1 by physical interaction [PMID 21693623]
GNA12 activates (+) PLCG2 by physical interaction [PMID 21693623]
GNA12 activates (+) PLCG1 by physical interaction [PMID 21693623]
GNA12 activates (+) PLCD1 by physical interaction [PMID 21693623]
GNA15 activates (+) PLCB4 by physical interaction [PMID 21693623]
GNA15 activates (+) PLCB3 by physical interaction [PMID 21693623]
GNA15 activates (+) PLCB2 by physical interaction [PMID 21693623]
GNA15 activates (+) PLCB1 by physical interaction [PMID 21693623]
GNA15 activates (+) PLCH2 by physical interaction [PMID 21693623]
GNA15 activates (+) PLCZ1 by physical interaction [PMID 21693623]
GNA15 activates (+) PLCH1 by physical interaction [PMID 21693623]
GNA15 activates (+) PLCE1 by physical interaction [PMID 21693623]
GNA15 activates (+) PLCG2 by physical interaction [PMID 21693623]
GNA15 activates (+) PLCG1 by physical interaction [PMID 21693623]
GNA15 activates (+) PLCD1 by physical interaction [PMID 21693623]
GNA11 activates (+) PLCB4 by physical interaction [PMID 21693623]
GNA11 activates (+) PLCB3 by physical interaction [PMID 21693623]
GNA11 activates (+) PLCB2 by physical interaction [PMID 21693623]
GNA11 activates (+) PLCB1 by physical interaction [PMID 21693623]
GNA11 activates (+) PLCH2 by physical interaction [PMID 21693623]
GNA11 activates (+) PLCZ1 by physical interaction [PMID 21693623]
GNA11 activates (+) PLCH1 by physical interaction [PMID 21693623]
GNA11 activates (+) PLCE1 by physical interaction [PMID 21693623]
GNA11 activates (+) PLCG2 by physical interaction [PMID 21693623]
GNA11 activates (+) PLCG1 by physical interaction [PMID 21693623]
GNA11 activates (+) PLCD1 by physical interaction [PMID 21693623]
GNA14 activates (+) PLCB4 by physical interaction [PMID 21693623]
GNA14 activates (+) PLCB3 by physical interaction [PMID 21693623]
GNA14 activates (+) PLCB2 by physical interaction [PMID 21693623]
GNA14 activates (+) PLCB1 by physical interaction [PMID 21693623]
GNA14 activates (+) PLCH2 by physical interaction [PMID 21693623]
GNA14 activates (+) PLCZ1 by physical interaction [PMID 21693623]
GNA14 activates (+) PLCH1 by physical interaction [PMID 21693623]
GNA14 activates (+) PLCE1 by physical interaction [PMID 21693623]
GNA14 activates (+) PLCG2 by physical interaction [PMID 21693623]
GNA14 activates (+) PLCG1 by physical interaction [PMID 21693623]
GNA14 activates (+) PLCD1 by physical interaction [PMID 21693623]
GNAQ activates (+) PLCB4 by physical interaction [PMID 21693623]
GNAQ activates (+) PLCB3 by physical interaction [PMID 21693623]
GNAQ activates (+) PLCB2 by physical interaction [PMID 21693623]
GNAQ activates (+) PLCB1 by physical interaction [PMID 21693623]
GNAQ activates (+) PLCH2 by physical interaction [PMID 21693623]
GNAQ activates (+) PLCZ1 by physical interaction [PMID 21693623]
GNAQ activates (+) PLCH1 by physical interaction [PMID 21693623]
GNAQ activates (+) PLCE1 by physical interaction [PMID 21693623]
GNAQ activates (+) PLCG2 by physical interaction [PMID 21693623]
GNAQ activates (+) PLCG1 by physical interaction [PMID 21693623]
GNAQ activates (+) PLCD1 by physical interaction [PMID 21693623]
GNAT1 activates (+) PLCB4 by physical interaction [PMID 21693623]
GNAT1 activates (+) PLCB3 by physical interaction [PMID 21693623]
GNAT1 activates (+) PLCB2 by physical interaction [PMID 21693623]
GNAT1 activates (+) PLCB1 by physical interaction [PMID 21693623]
GNAT1 activates (+) PLCH2 by physical interaction [PMID 21693623]
GNAT1 activates (+) PLCZ1 by physical interaction [PMID 21693623]
GNAT1 activates (+) PLCH1 by physical interaction [PMID 21693623]
GNAT1 activates (+) PLCE1 by physical interaction [PMID 21693623]
GNAT1 activates (+) PLCG2 by physical interaction [PMID 21693623]
GNAT1 activates (+) PLCG1 by physical interaction [PMID 21693623]
GNAT1 activates (+) PLCD1 by physical interaction [PMID 21693623]
GNAI2 activates (+) PLCB4 by physical interaction [PMID 21693623]
GNAI2 activates (+) PLCB3 by physical interaction [PMID 21693623]
GNAI2 activates (+) PLCB2 by physical interaction [PMID 21693623]
GNAI2 activates (+) PLCB1 by physical interaction [PMID 21693623]
GNAI2 activates (+) PLCH2 by physical interaction [PMID 21693623]
GNAI2 activates (+) PLCZ1 by physical interaction [PMID 21693623]
GNAI2 activates (+) PLCH1 by physical interaction [PMID 21693623]
GNAI2 activates (+) PLCE1 by physical interaction [PMID 21693623]
GNAI2 activates (+) PLCG2 by physical interaction [PMID 21693623]
GNAI2 activates (+) PLCG1 by physical interaction [PMID 21693623]
GNAI2 activates (+) PLCD1 by physical interaction [PMID 21693623]
GNAI3 activates (+) PLCB4 by physical interaction [PMID 21693623]
GNAI3 activates (+) PLCB3 by physical interaction [PMID 21693623]
GNAI3 activates (+) PLCB2 by physical interaction [PMID 21693623]
GNAI3 activates (+) PLCB1 by physical interaction [PMID 21693623]
GNAI3 activates (+) PLCH2 by physical interaction [PMID 21693623]
GNAI3 activates (+) PLCZ1 by physical interaction [PMID 21693623]
GNAI3 activates (+) PLCH1 by physical interaction [PMID 21693623]
GNAI3 activates (+) PLCE1 by physical interaction [PMID 21693623]
GNAI3 activates (+) PLCG2 by physical interaction [PMID 21693623]
GNAI3 activates (+) PLCG1 by physical interaction [PMID 21693623]
GNAI3 activates (+) PLCD1 by physical interaction [PMID 21693623]
GNAI1 activates (+) PLCB4 by physical interaction [PMID 21693623]
GNAI1 activates (+) PLCB3 by physical interaction [PMID 21693623]
GNAI1 activates (+) PLCB2 by physical interaction [PMID 21693623]
GNAI1 activates (+) PLCB1 by physical interaction [PMID 21693623]
GNAI1 activates (+) PLCH2 by physical interaction [PMID 21693623]
GNAI1 activates (+) PLCZ1 by physical interaction [PMID 21693623]
GNAI1 activates (+) PLCH1 by physical interaction [PMID 21693623]
GNAI1 activates (+) PLCE1 by physical interaction [PMID 21693623]
GNAI1 activates (+) PLCG2 by physical interaction [PMID 21693623]
GNAI1 activates (+) PLCG1 by physical interaction [PMID 21693623]
GNAI1 activates (+) PLCD1 by physical interaction [PMID 21693623]
GNAT3 activates (+) PLCB4 by physical interaction [PMID 21693623]
GNAT3 activates (+) PLCB3 by physical interaction [PMID 21693623]
GNAT3 activates (+) PLCB2 by physical interaction [PMID 21693623]
GNAT3 activates (+) PLCB1 by physical interaction [PMID 21693623]
GNAT3 activates (+) PLCH2 by physical interaction [PMID 21693623]
GNAT3 activates (+) PLCZ1 by physical interaction [PMID 21693623]
GNAT3 activates (+) PLCH1 by physical interaction [PMID 21693623]
GNAT3 activates (+) PLCE1 by physical interaction [PMID 21693623]
GNAT3 activates (+) PLCG2 by physical interaction [PMID 21693623]
GNAT3 activates (+) PLCG1 by physical interaction [PMID 21693623]
GNAT3 activates (+) PLCD1 by physical interaction [PMID 21693623]
GNAT2 activates (+) PLCB4 by physical interaction [PMID 21693623]
GNAT2 activates (+) PLCB3 by physical interaction [PMID 21693623]
GNAT2 activates (+) PLCB2 by physical interaction [PMID 21693623]
GNAT2 activates (+) PLCB1 by physical interaction [PMID 21693623]
GNAT2 activates (+) PLCH2 by physical interaction [PMID 21693623]
GNAT2 activates (+) PLCZ1 by physical interaction [PMID 21693623]
GNAT2 activates (+) PLCH1 by physical interaction [PMID 21693623]
GNAT2 activates (+) PLCE1 by physical interaction [PMID 21693623]
GNAT2 activates (+) PLCG2 by physical interaction [PMID 21693623]
GNAT2 activates (+) PLCG1 by physical interaction [PMID 21693623]
GNAT2 activates (+) PLCD1 by physical interaction [PMID 21693623]
GNAO1 activates (+) PLCB4 by physical interaction [PMID 21693623]
GNAO1 activates (+) PLCB3 by physical interaction [PMID 21693623]
GNAO1 activates (+) PLCB2 by physical interaction [PMID 21693623]
GNAO1 activates (+) PLCB1 by physical interaction [PMID 21693623]
GNAO1 activates (+) PLCH2 by physical interaction [PMID 21693623]
GNAO1 activates (+) PLCZ1 by physical interaction [PMID 21693623]
GNAO1 activates (+) PLCH1 by physical interaction [PMID 21693623]
GNAO1 activates (+) PLCE1 by physical interaction [PMID 21693623]
GNAO1 activates (+) PLCG2 by physical interaction [PMID 21693623]
GNAO1 activates (+) PLCG1 by physical interaction [PMID 21693623]
GNAO1 activates (+) PLCD1 by physical interaction [PMID 21693623]
GNAO1 activates (+) DVL1 by physical interaction [PMID 19705439]
GNAZ activates (+) PLCB4 by physical interaction [PMID 21693623]
GNAZ activates (+) PLCB3 by physical interaction [PMID 21693623]
GNAZ activates (+) PLCB2 by physical interaction [PMID 21693623]
GNAZ activates (+) PLCB1 by physical interaction [PMID 21693623]
GNAZ activates (+) PLCH2 by physical interaction [PMID 21693623]
GNAZ activates (+) PLCZ1 by physical interaction [PMID 21693623]
GNAZ activates (+) PLCH1 by physical interaction [PMID 21693623]
GNAZ activates (+) PLCE1 by physical interaction [PMID 21693623]
GNAZ activates (+) PLCG2 by physical interaction [PMID 21693623]
GNAZ activates (+) PLCG1 by physical interaction [PMID 21693623]
GNAZ activates (+) PLCD1 by physical interaction [PMID 21693623]
GNAL activates (+) PLCB4 by physical interaction [PMID 21693623]
GNAL activates (+) PLCB3 by physical interaction [PMID 21693623]
GNAL activates (+) PLCB2 by physical interaction [PMID 21693623]
GNAL activates (+) PLCB1 by physical interaction [PMID 21693623]
GNAL activates (+) PLCH2 by physical interaction [PMID 21693623]
GNAL activates (+) PLCZ1 by physical interaction [PMID 21693623]
GNAL activates (+) PLCH1 by physical interaction [PMID 21693623]
GNAL activates (+) PLCE1 by physical interaction [PMID 21693623]
GNAL activates (+) PLCG2 by physical interaction [PMID 21693623]
GNAL activates (+) PLCG1 by physical interaction [PMID 21693623]
GNAL activates (+) PLCD1 by physical interaction [PMID 21693623]
GNAS activates (+) PLCB4 by physical interaction [PMID 21693623]
GNAS activates (+) PLCB3 by physical interaction [PMID 21693623]
GNAS activates (+) PLCB2 by physical interaction [PMID 21693623]
GNAS activates (+) PLCB1 by physical interaction [PMID 21693623]
GNAS activates (+) PLCH2 by physical interaction [PMID 21693623]
GNAS activates (+) PLCZ1 by physical interaction [PMID 21693623]
GNAS activates (+) PLCH1 by physical interaction [PMID 21693623]
GNAS activates (+) PLCE1 by physical interaction [PMID 21693623]
GNAS activates (+) PLCG2 by physical interaction [PMID 21693623]
GNAS activates (+) PLCG1 by physical interaction [PMID 21693623]
GNAS activates (+) PLCD1 by physical interaction [PMID 21693623]
GNGT2 activates (+) PLCB4 by physical interaction [PMID 21693623]
GNGT2 activates (+) PLCB3 by physical interaction [PMID 21693623]
GNGT2 activates (+) PLCB2 by physical interaction [PMID 21693623]
GNGT2 activates (+) PLCB1 by physical interaction [PMID 21693623]
GNGT2 activates (+) PLCH2 by physical interaction [PMID 21693623]
GNGT2 activates (+) PLCZ1 by physical interaction [PMID 21693623]
GNGT2 activates (+) PLCH1 by physical interaction [PMID 21693623]
GNGT2 activates (+) PLCE1 by physical interaction [PMID 21693623]
GNGT2 activates (+) PLCG2 by physical interaction [PMID 21693623]
GNGT2 activates (+) PLCG1 by physical interaction [PMID 21693623]
GNGT2 activates (+) PLCD1 by physical interaction [PMID 21693623]
GNGT1 activates (+) PLCB4 by physical interaction [PMID 21693623]
GNGT1 activates (+) PLCB3 by physical interaction [PMID 21693623]
GNGT1 activates (+) PLCB2 by physical interaction [PMID 21693623]
GNGT1 activates (+) PLCB1 by physical interaction [PMID 21693623]
GNGT1 activates (+) PLCH2 by physical interaction [PMID 21693623]
GNGT1 activates (+) PLCZ1 by physical interaction [PMID 21693623]
GNGT1 activates (+) PLCH1 by physical interaction [PMID 21693623]
GNGT1 activates (+) PLCE1 by physical interaction [PMID 21693623]
GNGT1 activates (+) PLCG2 by physical interaction [PMID 21693623]
GNGT1 activates (+) PLCG1 by physical interaction [PMID 21693623]
GNGT1 activates (+) PLCD1 by physical interaction [PMID 21693623]
GNG13 activates (+) PLCB4 by physical interaction [PMID 21693623]
GNG13 activates (+) PLCB3 by physical interaction [PMID 21693623]
GNG13 activates (+) PLCB2 by physical interaction [PMID 21693623]
GNG13 activates (+) PLCB1 by physical interaction [PMID 21693623]
GNG13 activates (+) PLCH2 by physical interaction [PMID 21693623]
GNG13 activates (+) PLCZ1 by physical interaction [PMID 21693623]
GNG13 activates (+) PLCH1 by physical interaction [PMID 21693623]
GNG13 activates (+) PLCE1 by physical interaction [PMID 21693623]
GNG13 activates (+) PLCG2 by physical interaction [PMID 21693623]
GNG13 activates (+) PLCG1 by physical interaction [PMID 21693623]
GNG13 activates (+) PLCD1 by physical interaction [PMID 21693623]
GNG12 activates (+) PLCB4 by physical interaction [PMID 21693623]
GNG12 activates (+) PLCB3 by physical interaction [PMID 21693623]
GNG12 activates (+) PLCB2 by physical interaction [PMID 21693623]
GNG12 activates (+) PLCB1 by physical interaction [PMID 21693623]
GNG12 activates (+) PLCH2 by physical interaction [PMID 21693623]
GNG12 activates (+) PLCZ1 by physical interaction [PMID 21693623]
GNG12 activates (+) PLCH1 by physical interaction [PMID 21693623]
GNG12 activates (+) PLCE1 by physical interaction [PMID 21693623]
GNG12 activates (+) PLCG2 by physical interaction [PMID 21693623]
GNG12 activates (+) PLCG1 by physical interaction [PMID 21693623]
GNG12 activates (+) PLCD1 by physical interaction [PMID 21693623]
GNG5 activates (+) PLCB4 by physical interaction [PMID 21693623]
GNG5 activates (+) PLCB3 by physical interaction [PMID 21693623]
GNG5 activates (+) PLCB2 by physical interaction [PMID 21693623]
GNG5 activates (+) PLCB1 by physical interaction [PMID 21693623]
GNG5 activates (+) PLCH2 by physical interaction [PMID 21693623]
GNG5 activates (+) PLCZ1 by physical interaction [PMID 21693623]
GNG5 activates (+) PLCH1 by physical interaction [PMID 21693623]
GNG5 activates (+) PLCE1 by physical interaction [PMID 21693623]
GNG5 activates (+) PLCG2 by physical interaction [PMID 21693623]
GNG5 activates (+) PLCG1 by physical interaction [PMID 21693623]
GNG5 activates (+) PLCD1 by physical interaction [PMID 21693623]
GNG8 activates (+) PLCB4 by physical interaction [PMID 21693623]
GNG8 activates (+) PLCB3 by physical interaction [PMID 21693623]
GNG8 activates (+) PLCB2 by physical interaction [PMID 21693623]
GNG8 activates (+) PLCB1 by physical interaction [PMID 21693623]
GNG8 activates (+) PLCH2 by physical interaction [PMID 21693623]
GNG8 activates (+) PLCZ1 by physical interaction [PMID 21693623]
GNG8 activates (+) PLCH1 by physical interaction [PMID 21693623]
GNG8 activates (+) PLCE1 by physical interaction [PMID 21693623]
GNG8 activates (+) PLCG2 by physical interaction [PMID 21693623]
GNG8 activates (+) PLCG1 by physical interaction [PMID 21693623]
GNG8 activates (+) PLCD1 by physical interaction [PMID 21693623]
GNG7 activates (+) PLCB4 by physical interaction [PMID 21693623]
GNG7 activates (+) PLCB3 by physical interaction [PMID 21693623]
GNG7 activates (+) PLCB2 by physical interaction [PMID 21693623]
GNG7 activates (+) PLCB1 by physical interaction [PMID 21693623]
GNG7 activates (+) PLCH2 by physical interaction [PMID 21693623]
GNG7 activates (+) PLCZ1 by physical interaction [PMID 21693623]
GNG7 activates (+) PLCH1 by physical interaction [PMID 21693623]
GNG7 activates (+) PLCE1 by physical interaction [PMID 21693623]
GNG7 activates (+) PLCG2 by physical interaction [PMID 21693623]
GNG7 activates (+) PLCG1 by physical interaction [PMID 21693623]
GNG7 activates (+) PLCD1 by physical interaction [PMID 21693623]
GNG4 activates (+) PLCB4 by physical interaction [PMID 21693623]
GNG4 activates (+) PLCB3 by physical interaction [PMID 21693623]
GNG4 activates (+) PLCB2 by physical interaction [PMID 21693623]
GNG4 activates (+) PLCB1 by physical interaction [PMID 21693623]
GNG4 activates (+) PLCH2 by physical interaction [PMID 21693623]
GNG4 activates (+) PLCZ1 by physical interaction [PMID 21693623]
GNG4 activates (+) PLCH1 by physical interaction [PMID 21693623]
GNG4 activates (+) PLCE1 by physical interaction [PMID 21693623]
GNG4 activates (+) PLCG2 by physical interaction [PMID 21693623]
GNG4 activates (+) PLCG1 by physical interaction [PMID 21693623]
GNG4 activates (+) PLCD1 by physical interaction [PMID 21693623]
GNG3 activates (+) PLCB4 by physical interaction [PMID 21693623]
GNG3 activates (+) PLCB3 by physical interaction [PMID 21693623]
GNG3 activates (+) PLCB2 by physical interaction [PMID 21693623]
GNG3 activates (+) PLCB1 by physical interaction [PMID 21693623]
GNG3 activates (+) PLCH2 by physical interaction [PMID 21693623]
GNG3 activates (+) PLCZ1 by physical interaction [PMID 21693623]
GNG3 activates (+) PLCH1 by physical interaction [PMID 21693623]
GNG3 activates (+) PLCE1 by physical interaction [PMID 21693623]
GNG3 activates (+) PLCG2 by physical interaction [PMID 21693623]
GNG3 activates (+) PLCG1 by physical interaction [PMID 21693623]
GNG3 activates (+) PLCD1 by physical interaction [PMID 21693623]
GNG11 activates (+) PLCB4 by physical interaction [PMID 21693623]
GNG11 activates (+) PLCB3 by physical interaction [PMID 21693623]
GNG11 activates (+) PLCB2 by physical interaction [PMID 21693623]
GNG11 activates (+) PLCB1 by physical interaction [PMID 21693623]
GNG11 activates (+) PLCH2 by physical interaction [PMID 21693623]
GNG11 activates (+) PLCZ1 by physical interaction [PMID 21693623]
GNG11 activates (+) PLCH1 by physical interaction [PMID 21693623]
GNG11 activates (+) PLCE1 by physical interaction [PMID 21693623]
GNG11 activates (+) PLCG2 by physical interaction [PMID 21693623]
GNG11 activates (+) PLCG1 by physical interaction [PMID 21693623]
GNG11 activates (+) PLCD1 by physical interaction [PMID 21693623]
GNG2 activates (+) PLCB4 by physical interaction [PMID 21693623]
GNG2 activates (+) PLCB3 by physical interaction [PMID 21693623]
GNG2 activates (+) PLCB2 by physical interaction [PMID 21693623]
GNG2 activates (+) PLCB1 by physical interaction [PMID 21693623]
GNG2 activates (+) PLCH2 by physical interaction [PMID 21693623]
GNG2 activates (+) PLCZ1 by physical interaction [PMID 21693623]
GNG2 activates (+) PLCH1 by physical interaction [PMID 21693623]
GNG2 activates (+) PLCE1 by physical interaction [PMID 21693623]
GNG2 activates (+) PLCG2 by physical interaction [PMID 21693623]
GNG2 activates (+) PLCG1 by physical interaction [PMID 21693623]
GNG2 activates (+) PLCD1 by physical interaction [PMID 21693623]
GNG10 activates (+) PLCB4 by physical interaction [PMID 21693623]
GNG10 activates (+) PLCB3 by physical interaction [PMID 21693623]
GNG10 activates (+) PLCB2 by physical interaction [PMID 21693623]
GNG10 activates (+) PLCB1 by physical interaction [PMID 21693623]
GNG10 activates (+) PLCH2 by physical interaction [PMID 21693623]
GNG10 activates (+) PLCZ1 by physical interaction [PMID 21693623]
GNG10 activates (+) PLCH1 by physical interaction [PMID 21693623]
GNG10 activates (+) PLCE1 by physical interaction [PMID 21693623]
GNG10 activates (+) PLCG2 by physical interaction [PMID 21693623]
GNG10 activates (+) PLCG1 by physical interaction [PMID 21693623]
GNG10 activates (+) PLCD1 by physical interaction [PMID 21693623]
GNB4 activates (+) PLCB4 by physical interaction [PMID 21693623]
GNB4 activates (+) PLCB3 by physical interaction [PMID 21693623]
GNB4 activates (+) PLCB2 by physical interaction [PMID 21693623]
GNB4 activates (+) PLCB1 by physical interaction [PMID 21693623]
GNB4 activates (+) PLCH2 by physical interaction [PMID 21693623]
GNB4 activates (+) PLCZ1 by physical interaction [PMID 21693623]
GNB4 activates (+) PLCH1 by physical interaction [PMID 21693623]
GNB4 activates (+) PLCE1 by physical interaction [PMID 21693623]
GNB4 activates (+) PLCG2 by physical interaction [PMID 21693623]
GNB4 activates (+) PLCG1 by physical interaction [PMID 21693623]
GNB4 activates (+) PLCD1 by physical interaction [PMID 21693623]
GNB3 activates (+) PLCB4 by physical interaction [PMID 21693623]
GNB3 activates (+) PLCB3 by physical interaction [PMID 21693623]
GNB3 activates (+) PLCB2 by physical interaction [PMID 21693623]
GNB3 activates (+) PLCB1 by physical interaction [PMID 21693623]
GNB3 activates (+) PLCH2 by physical interaction [PMID 21693623]
GNB3 activates (+) PLCZ1 by physical interaction [PMID 21693623]
GNB3 activates (+) PLCH1 by physical interaction [PMID 21693623]
GNB3 activates (+) PLCE1 by physical interaction [PMID 21693623]
GNB3 activates (+) PLCG2 by physical interaction [PMID 21693623]
GNB3 activates (+) PLCG1 by physical interaction [PMID 21693623]
GNB3 activates (+) PLCD1 by physical interaction [PMID 21693623]
GNB1 activates (+) PLCB4 by physical interaction [PMID 21693623]
GNB1 activates (+) PLCB3 by physical interaction [PMID 21693623]
GNB1 activates (+) PLCB2 by physical interaction [PMID 21693623]
GNB1 activates (+) PLCB1 by physical interaction [PMID 21693623]
GNB1 activates (+) PLCH2 by physical interaction [PMID 21693623]
GNB1 activates (+) PLCZ1 by physical interaction [PMID 21693623]
GNB1 activates (+) PLCH1 by physical interaction [PMID 21693623]
GNB1 activates (+) PLCE1 by physical interaction [PMID 21693623]
GNB1 activates (+) PLCG2 by physical interaction [PMID 21693623]
GNB1 activates (+) PLCG1 by physical interaction [PMID 21693623]
GNB1 activates (+) PLCD1 by physical interaction [PMID 21693623]
GNB2 activates (+) PLCB4 by physical interaction [PMID 21693623]
GNB2 activates (+) PLCB3 by physical interaction [PMID 21693623]
GNB2 activates (+) PLCB2 by physical interaction [PMID 21693623]
GNB2 activates (+) PLCB1 by physical interaction [PMID 21693623]
GNB2 activates (+) PLCH2 by physical interaction [PMID 21693623]
GNB2 activates (+) PLCZ1 by physical interaction [PMID 21693623]
GNB2 activates (+) PLCH1 by physical interaction [PMID 21693623]
GNB2 activates (+) PLCE1 by physical interaction [PMID 21693623]
GNB2 activates (+) PLCG2 by physical interaction [PMID 21693623]
GNB2 activates (+) PLCG1 by physical interaction [PMID 21693623]
GNB2 activates (+) PLCD1 by physical interaction [PMID 21693623]
GNB2 inhibits (-) DVL1 by physical interaction [PMID 19561403]
PLCB4 activates (+) inositol 1,4,5-trisphosphate  [PMID 12791979]
PLCB4 activates (+) Diacylglycerol [PMID 20553968]
PLCB3 activates (+) inositol 1,4,5-trisphosphate  [PMID 12791979]
PLCB3 activates (+) Diacylglycerol [PMID 20553968]
PLCB2 activates (+) inositol 1,4,5-trisphosphate  [PMID 12791979]
PLCB2 activates (+) Diacylglycerol [PMID 20553968]
PLCB1 activates (+) inositol 1,4,5-trisphosphate  [PMID 12791979]
PLCB1 activates (+) Diacylglycerol [PMID 20553968]
PLCH2 activates (+) inositol 1,4,5-trisphosphate  [PMID 12791979]
PLCH2 activates (+) Diacylglycerol [PMID 20553968]
PLCZ1 activates (+) inositol 1,4,5-trisphosphate  [PMID 12791979]
PLCZ1 activates (+) Diacylglycerol [PMID 20553968]
PLCH1 activates (+) inositol 1,4,5-trisphosphate  [PMID 12791979]
PLCH1 activates (+) Diacylglycerol [PMID 20553968]
PLCE1 activates (+) inositol 1,4,5-trisphosphate  [PMID 12791979]
PLCE1 activates (+) Diacylglycerol [PMID 20553968]
PLCG2 activates (+) inositol 1,4,5-trisphosphate  [PMID 12791979]
PLCG2 activates (+) Diacylglycerol [PMID 20553968]
PLCG1 activates (+) inositol 1,4,5-trisphosphate  [PMID 12791979]
PLCG1 activates (+) Diacylglycerol [PMID 20553968]
PLCD1 activates (+) inositol 1,4,5-trisphosphate  [PMID 12791979]
PLCD1 activates (+) Diacylglycerol [PMID 20553968]
inositol 1,4,5-trisphosphate  activates (+) Ca_2+ [PMID 8400019]
Ca_2+ activates (+) CALM3 by physical interaction [PMID 11955428]
Ca_2+ activates (+) CALM2 by physical interaction [PMID 11955428]
Ca_2+ activates (+) CALM1 by physical interaction [PMID 11955428]
Ca_2+ activates (+) CALML6 by physical interaction [PMID 11955428]
Ca_2+ activates (+) CALML4 by physical interaction [PMID 11955428]
Ca_2+ activates (+) CALML5 by physical interaction [PMID 11955428]
Ca_2+ activates (+) CALML3 by physical interaction [PMID 11955428]
Ca_2+ activates (+) PRKCSH [PMID 17160011]
Ca_2+ activates (+) ZMYND8 [PMID 17160011]
Ca_2+ activates (+) PKN2 [PMID 17160011]
Ca_2+ activates (+) PRKD3 [PMID 17160011]
Ca_2+ activates (+) PRKD1 [PMID 17160011]
Ca_2+ activates (+) PKN1 [PMID 17160011]
Ca_2+ activates (+) PRKCG [PMID 17160011]
Ca_2+ activates (+) PRKCI [PMID 17160011]
Ca_2+ activates (+) PRKCH [PMID 17160011]
Ca_2+ activates (+) PRKCQ [PMID 17160011]
Ca_2+ activates (+) PRKCZ [PMID 17160011]
Ca_2+ activates (+) PRKCA [PMID 17160011]
Ca_2+ activates (+) PRKCD [PMID 17160011]
Ca_2+ activates (+) PRKCE [PMID 17160011]
Ca_2+ activates (+) PRKCB [PMID 17160011]
Ca_2+ activates (+) PPP3 (Calcineurin) regulatory and catalytic subunits [PMID 21443864]
Diacylglycerol activates (+) PRKCSH [PMID 12791979, 16861033]
Diacylglycerol activates (+) ZMYND8 [PMID 12791979, 16861033]
Diacylglycerol activates (+) PKN2 [PMID 12791979, 16861033]
Diacylglycerol activates (+) PRKD3 [PMID 12791979, 16861033]
Diacylglycerol activates (+) PRKD1 [PMID 12791979, 16861033]
Diacylglycerol activates (+) PKN1 [PMID 12791979, 16861033]
Diacylglycerol activates (+) PRKCG [PMID 12791979, 16861033]
Diacylglycerol activates (+) PRKCI [PMID 12791979, 16861033]
Diacylglycerol activates (+) PRKCH [PMID 12791979, 16861033]
Diacylglycerol activates (+) PRKCQ [PMID 12791979, 16861033]
Diacylglycerol activates (+) PRKCZ [PMID 12791979, 16861033]
Diacylglycerol activates (+) PRKCA [PMID 12791979, 16861033]
Diacylglycerol activates (+) PRKCD [PMID 12791979, 16861033]
Diacylglycerol activates (+) PRKCE [PMID 12791979, 16861033]
Diacylglycerol activates (+) PRKCB [PMID 12791979, 16861033]
FRZB inhibits (-) WNT3A [PMID 15828241, 17160558]
FRZB inhibits (-) WNT5B [PMID 15828241, 17160558]
FRZB inhibits (-) WNT10A [PMID 15828241, 17160558]
FRZB inhibits (-) WNT9B [PMID 15828241, 17160558]
FRZB inhibits (-) WNT9A [PMID 15828241, 17160558]
FRZB inhibits (-) WNT2B [PMID 15828241, 17160558]
FRZB inhibits (-) WNT8B [PMID 15828241, 17160558]
FRZB inhibits (-) WNT8A [PMID 15828241, 17160558]
FRZB inhibits (-) WNT7B [PMID 15828241, 17160558]
FRZB inhibits (-) WNT7A [PMID 15828241, 17160558]
FRZB inhibits (-) WNT6 [PMID 15828241, 17160558]
FRZB inhibits (-) WNT3 [PMID 15828241, 17160558]
FRZB inhibits (-) WNT2 [PMID 15828241, 17160558]
FRZB inhibits (-) WNT16 [PMID 15828241, 17160558]
FRZB inhibits (-) WNT11 [PMID 15828241, 17160558]
FRZB inhibits (-) WNT4 [PMID 15828241, 17160558]
FRZB inhibits (-) WNT10B [PMID 15828241, 17160558]
FRZB inhibits (-) WNT1 [PMID 15828241, 17160558]
FRZB inhibits (-) FZD1 [PMID 10347172, 15828241]
FRZB inhibits (-) FZD10 [PMID 10347172, 15828241]
FRZB inhibits (-) FZD2 [PMID 10347172, 15828241]
FRZB inhibits (-) FZD3 [PMID 10347172, 15828241]
FRZB inhibits (-) FZD4 [PMID 10347172, 15828241]
FRZB inhibits (-) FZD5 [PMID 10347172, 15828241]
FRZB inhibits (-) FZD6 [PMID 10347172, 15828241]
FRZB inhibits (-) FZD7 [PMID 10347172, 15828241]
FRZB inhibits (-) FZD8 [PMID 10347172, 15828241]
FRZB inhibits (-) FZD9 [PMID 10347172, 15828241]
FRZB inhibits (-) WNT5A [PMID 15828241, 17160558]
SFRP1 inhibits (-) WNT3A [PMID 15828241, 17160558]
SFRP1 inhibits (-) WNT5B [PMID 15828241, 17160558]
SFRP1 inhibits (-) WNT10A [PMID 15828241, 17160558]
SFRP1 inhibits (-) WNT9B [PMID 15828241, 17160558]
SFRP1 inhibits (-) WNT9A [PMID 15828241, 17160558]
SFRP1 inhibits (-) WNT2B [PMID 15828241, 17160558]
SFRP1 inhibits (-) WNT8B [PMID 15828241, 17160558]
SFRP1 inhibits (-) WNT8A [PMID 15828241, 17160558]
SFRP1 inhibits (-) WNT7B [PMID 15828241, 17160558]
SFRP1 inhibits (-) WNT7A [PMID 15828241, 17160558]
SFRP1 inhibits (-) WNT6 [PMID 15828241, 17160558]
SFRP1 inhibits (-) WNT3 [PMID 15828241, 17160558]
SFRP1 inhibits (-) WNT2 [PMID 15828241, 17160558]
SFRP1 inhibits (-) WNT16 [PMID 15828241, 17160558]
SFRP1 inhibits (-) WNT11 [PMID 15828241, 17160558]
SFRP1 inhibits (-) WNT4 [PMID 15828241, 17160558]
SFRP1 inhibits (-) WNT10B [PMID 15828241, 17160558]
SFRP1 inhibits (-) WNT1 [PMID 15828241, 17160558]
SFRP1 inhibits (-) FZD1 [PMID 10347172, 15828241]
SFRP1 inhibits (-) FZD10 [PMID 10347172, 15828241]
SFRP1 inhibits (-) FZD2 [PMID 10347172, 15828241]
SFRP1 inhibits (-) FZD3 [PMID 10347172, 15828241]
SFRP1 inhibits (-) FZD4 [PMID 10347172, 15828241]
SFRP1 inhibits (-) FZD5 [PMID 10347172, 15828241]
SFRP1 inhibits (-) FZD6 [PMID 10347172, 15828241]
SFRP1 inhibits (-) FZD7 [PMID 10347172, 15828241]
SFRP1 inhibits (-) FZD8 [PMID 10347172, 15828241]
SFRP1 inhibits (-) FZD9 [PMID 10347172, 15828241]
SFRP1 inhibits (-) WNT5A [PMID 15828241, 17160558]
SFRP2 inhibits (-) WNT3A [PMID 15828241, 17160558]
SFRP2 inhibits (-) WNT5B [PMID 15828241, 17160558]
SFRP2 inhibits (-) WNT10A [PMID 15828241, 17160558]
SFRP2 inhibits (-) WNT9B [PMID 15828241, 17160558]
SFRP2 inhibits (-) WNT9A [PMID 15828241, 17160558]
SFRP2 inhibits (-) WNT2B [PMID 15828241, 17160558]
SFRP2 inhibits (-) WNT8B [PMID 15828241, 17160558]
SFRP2 inhibits (-) WNT8A [PMID 15828241, 17160558]
SFRP2 inhibits (-) WNT7B [PMID 15828241, 17160558]
SFRP2 inhibits (-) WNT7A [PMID 15828241, 17160558]
SFRP2 inhibits (-) WNT6 [PMID 15828241, 17160558]
SFRP2 inhibits (-) WNT3 [PMID 15828241, 17160558]
SFRP2 inhibits (-) WNT2 [PMID 15828241, 17160558]
SFRP2 inhibits (-) WNT16 [PMID 15828241, 17160558]
SFRP2 inhibits (-) WNT11 [PMID 15828241, 17160558]
SFRP2 inhibits (-) WNT4 [PMID 15828241, 17160558]
SFRP2 inhibits (-) WNT10B [PMID 15828241, 17160558]
SFRP2 inhibits (-) WNT1 [PMID 15828241, 17160558]
SFRP2 inhibits (-) FZD1 [PMID 10347172, 15828241]
SFRP2 inhibits (-) FZD10 [PMID 10347172, 15828241]
SFRP2 inhibits (-) FZD2 [PMID 10347172, 15828241]
SFRP2 inhibits (-) FZD3 [PMID 10347172, 15828241]
SFRP2 inhibits (-) FZD4 [PMID 10347172, 15828241]
SFRP2 inhibits (-) FZD5 [PMID 10347172, 15828241]
SFRP2 inhibits (-) FZD6 [PMID 10347172, 15828241]
SFRP2 inhibits (-) FZD7 [PMID 10347172, 15828241]
SFRP2 inhibits (-) FZD8 [PMID 10347172, 15828241]
SFRP2 inhibits (-) FZD9 [PMID 10347172, 15828241]
SFRP2 inhibits (-) WNT5A [PMID 15828241, 17160558]
SFRP4 inhibits (-) WNT3A [PMID 15828241, 17160558]
SFRP4 inhibits (-) WNT5B [PMID 15828241, 17160558]
SFRP4 inhibits (-) WNT10A [PMID 15828241, 17160558]
SFRP4 inhibits (-) WNT9B [PMID 15828241, 17160558]
SFRP4 inhibits (-) WNT9A [PMID 15828241, 17160558]
SFRP4 inhibits (-) WNT2B [PMID 15828241, 17160558]
SFRP4 inhibits (-) WNT8B [PMID 15828241, 17160558]
SFRP4 inhibits (-) WNT8A [PMID 15828241, 17160558]
SFRP4 inhibits (-) WNT7B [PMID 15828241, 17160558]
SFRP4 inhibits (-) WNT7A [PMID 15828241, 17160558]
SFRP4 inhibits (-) WNT6 [PMID 15828241, 17160558]
SFRP4 inhibits (-) WNT3 [PMID 15828241, 17160558]
SFRP4 inhibits (-) WNT2 [PMID 15828241, 17160558]
SFRP4 inhibits (-) WNT16 [PMID 15828241, 17160558]
SFRP4 inhibits (-) WNT11 [PMID 15828241, 17160558]
SFRP4 inhibits (-) WNT4 [PMID 15828241, 17160558]
SFRP4 inhibits (-) WNT10B [PMID 15828241, 17160558]
SFRP4 inhibits (-) WNT1 [PMID 15828241, 17160558]
SFRP4 inhibits (-) FZD1 [PMID 10347172, 15828241]
SFRP4 inhibits (-) FZD10 [PMID 10347172, 15828241]
SFRP4 inhibits (-) FZD2 [PMID 10347172, 15828241]
SFRP4 inhibits (-) FZD3 [PMID 10347172, 15828241]
SFRP4 inhibits (-) FZD4 [PMID 10347172, 15828241]
SFRP4 inhibits (-) FZD5 [PMID 10347172, 15828241]
SFRP4 inhibits (-) FZD6 [PMID 10347172, 15828241]
SFRP4 inhibits (-) FZD7 [PMID 10347172, 15828241]
SFRP4 inhibits (-) FZD8 [PMID 10347172, 15828241]
SFRP4 inhibits (-) FZD9 [PMID 10347172, 15828241]
SFRP4 inhibits (-) WNT5A [PMID 15828241, 17160558]
SFRP5 inhibits (-) WNT3A [PMID 15828241, 17160558]
SFRP5 inhibits (-) WNT5B [PMID 15828241, 17160558]
SFRP5 inhibits (-) WNT10A [PMID 15828241, 17160558]
SFRP5 inhibits (-) WNT9B [PMID 15828241, 17160558]
SFRP5 inhibits (-) WNT9A [PMID 15828241, 17160558]
SFRP5 inhibits (-) WNT2B [PMID 15828241, 17160558]
SFRP5 inhibits (-) WNT8B [PMID 15828241, 17160558]
SFRP5 inhibits (-) WNT8A [PMID 15828241, 17160558]
SFRP5 inhibits (-) WNT7B [PMID 15828241, 17160558]
SFRP5 inhibits (-) WNT7A [PMID 15828241, 17160558]
SFRP5 inhibits (-) WNT6 [PMID 15828241, 17160558]
SFRP5 inhibits (-) WNT3 [PMID 15828241, 17160558]

Genes (285): 0002222, 0002223, 0002301, 0002961, 0002962, 0002963, 0002964, 0002965, 0003063, 0003070, ACTA1, ACTA2, ACTB, ACTBL2, ACTC1, ACTG1, ACTG2, AKT1, ANKRD6, APC, ARHGEF18, ARHGEF19, ARHGEF2, ARHGEF7, ARRB1, ARRB2, ATF2, AXIN1, BRD7, CALCOCO1, CALM1, CALM2, CALM3, CALML3, CALML4, CALML5, CALML6, CCDC88C, CCND1, CDC42, CDH1, CDX4, CER1, CREBBP, CSNK1A1, CSNK1A1L, CSNK1D, CSNK1E, CSNK1G1, CSNK1G2, CSNK1G3, CSRP1, CTBP1, CTNNB1, CTNND1, CXXC4, CXXC5, DAAM1, DAB2, DACT1, DACT2, DACT3, DIXDC1, DKK1, DLG4, DVL1, DVL2, DVL3, EFNB1, EP300, ERG, ESR1, F2R, FLNA, FRAT1, FRZB, FZD1, FZD10, FZD2, FZD3, FZD4, FZD5, FZD6, FZD7, FZD8, FZD9, GNA11, GNA12, GNA13, GNA14, GNA15, GNAI1, GNAI2, GNAI3, GNAL, GNAO1, GNAQ, GNAS, GNAT1, GNAT2, GNAT3, GNAZ, GNB1, GNB2, GNB3, GNB4, GNG10, GNG11, GNG12, GNG13, GNG2, GNG3, GNG4, GNG5, GNG7, GNG8, GNGT1, GNGT2, GRB2, GSK3B, HIPK1, IGF2BP1, INVS, JUN, KREMEN1, KREMEN2, LEF1, LRP5, LRP6, LRRK2, MAGED1, MAP2K4, MAP3K4, MAP3K7, MAPK10, MAPK8, MAPK9, MARK2, MIR135B, MIR184, MIR200A, MIR27A, MIR34A, MIR96, MIRLET7E, MMP14, MMP2, MTA1, MUSK, MYC, MYL10, MYL12A, MYL12B, MYL5, MYL7, NDP, NET1, NFAT5, NFATC1, NFATC2, NFATC3, NFATC4, NKD1, NKD2, NLK, NXN, PAK1, PARD3, PARD6A, PARD6B, PARD6G, PAX1, PAX2, PAX3, PAX4, PAX5, PAX6, PAX7, PAX8, PAX9, PFN1, PFN2, PFN3, PFN4, PI4K2A, PIAS4, PIP5K1A, PKN1, PKN2, PLCB1, PLCB2, PLCB3, PLCB4, PLCD1, PLCE1, PLCG1, PLCG2, PLCH1, PLCH2, PLCZ1, PORCN, PPP2CA, PRICKLE1, PRICKLE2, PRICKLE3, PRICKLE4, PRKCA, PRKCB, PRKCD, PRKCE, PRKCG, PRKCH, PRKCI, PRKCQ, PRKCSH, PRKCZ, PRKD1, PRKD3, PTK7, PXN, PYCARD, RAC1, RANBP2, RHOA, RHOU, ROCK1, ROR2, RYK, SCRIB, SCYL2, SDC4, SENP2, SET, SFRP1, SFRP2, SFRP4, SFRP5, SIAH1, SIRT1, SIX3, SMAD1, SMAD2, SMAD3, SMAD4, SMAD5, SMAD6, SMAD7, SMAD9, SMURF1, SMURF2, SNAI2, SOST, SOX17, SOX4, STAT3, TCF7, TCF7L1, TCF7L2, TLE5, TP53, TSC2, VANGL1, VANGL2, WIF1, WNT1, WNT10A, WNT10B, WNT11, WNT16, WNT2, WNT2B, WNT3, WNT3A, WNT4, WNT5A, WNT5B, WNT6, WNT7A, WNT7B, WNT8A, WNT8B, WNT9A, WNT9B, WWOX, ZMYND8